EC 2.5.1.112, adenylate dimethylallyltransferase (ADP/ATP-dependent) (SABIO-RK enzyme)
Class: Transferases > Transferring alkyl or aryl groups, other than methyl groups > Transferring alkyl or aryl groups, other than methyl groups

Reactions measured:
- ATP + Dimethylallyl diphosphate <-> Diphosphate + N6-(delta2-Isopentenyl)-adenosine 5'-triphosphate